LiuR regulon
Rhizobium leguminosarum bv. viciae 3841, RegPrecise 3

Biological process: Branched-chain amino acid degradation
Regulator family: MerR
Regulator locus tag: RL2550
Regulog: LiuR - Rhizobiales
Regulator type: Transcription factor
Regulation mode: repressor
Size: 22 genes in 10 operons
Method: comparative genomics reconstruction; positions are relative to the first gene's start codon

Regulated operons:
Operon SMc00041
  Sites: ATTAACGTTGACGTTAAC at -40 (score 4.9); GTTGACGTTAACGTCAAA at -34 (score 5.7)
  SMc00041 (RL1312): hypothetical protein
Operon PF03060
  Site: ATTGACGTTTTCGTAAAC at -37 (score 5.8)
  PF03060 (RL0537): Dioxygenases related to 2-nitropropane dioxygenase
Operon acdH2-echH
  Site: ATTGACGTTTACGTAAAA at -82 (score 6.4)
  acdH2 (RL0965): Acyl-CoA dehydrogenase (EC 1.3.99.3)
  echH (RL0966): Enoyl-CoA hydratase (EC 4.2.1.17)
Operon acdH-acdA-RL0593-acdB
  Site: TTTGACGTTTACGCAAAC at -87 (score 6.3)
  acdH (RL0591): Acyl-CoA dehydrogenase (EC 1.3.99.3)
  acdA (RL0592): 3-ketoacyl-CoA thiolase (EC 2.3.1.16) @ Acetyl-CoA acetyltransferase (EC 2.3.1.9)
  RL0593: Mannose-6-phosphate isomerase
  acdB (RL0594): Enoyl-CoA hydratase [isoleucine degradation] (EC 4.2.1.17) / 3-hydroxyacyl-CoA dehydrogenase (EC 1.1.1.35) / 3-hydroxybutyryl-CoA epimerase (EC 5.1.2.3)
Operon mdh-sucC-RL4437-sucD-sucA-RL4434-sucB
  Site: TATTACGTTTACGTAAGA at -159 (score 5.8)
  mdh (RL4439): Malate dehydrogenase (EC 1.1.1.37)
  sucC (RL4438): Succinyl-CoA ligase [ADP-forming] beta chain (EC 6.2.1.5)
  RL4437: hypothetical protein
  sucD (RL4436): Succinyl-CoA ligase [ADP-forming] alpha chain (EC 6.2.1.5)
  sucA (RL4435): 2-oxoglutarate dehydrogenase E1 component (EC 1.2.4.2)
  RL4434: hypothetical protein
  sucB (RL4433): Dihydrolipoamide succinyltransferase component (E2) of 2-oxoglutarate dehydrogenase complex (EC 2.3.1.61)
Operon etfB-etfA-hbdA
  Site: ATTGACGTGAACGTAAAC at -180 (score 5.7)
  etfB (RL4319): Electron transfer flavoprotein, beta subunit
  etfA (RL4320): Electron transfer flavoprotein, alpha subunit
  hbdA (RL4321): 3-hydroxybutyryl-CoA dehydrogenase (EC 1.1.1.157)
Operon PF09917
  Site: ATTTACCTTTACGTTCGC at -61 (score 4.9)
  PF09917 (RL1479): Protein of unknown function, PF09917
Operon fadD
  Site: GTTGACGTTTACGTTAAG at -159 (score 5.9)
  fadD (RL0505): Long-chain-fatty-acid--CoA ligase (EC 6.2.1.3)
Operon etfD
  Site: ATTGACGTTGACGTAAGC at -164 (score 5.6)
  etfD (RL1457): Electron transfer flavoprotein-ubiquinone oxidoreductase (EC 1.5.5.1)
Operon liuR1
  Site: ATTGACTATTACGTAAAA at -53 (score 5.2)
  liuR1 (RL2550): Predicted transcriptional regulator LiuR of leucine degradation pathway, MerR family
